Organism: Prochlorococcus marinus (strain MIT 9515)

Sub-pathway: AMP from ADP
Step 1 of 1: Adenylate kinase, gene adk (P9515_17211), UniProt A2BYR7, EC 2.7.4.3
  AMP + ATP = 2 ADP [RHEA:12973]
  Location: Cytoplasm
  Function: Catalyzes the reversible transfer of the terminal phosphate group between ATP and AMP. Plays an important role in cellular energy homeostasis and in adenine nucleotide metabolism.
  Evidence for the pathway: by sequence model

Sub-pathway: AMP from adenine
Step 1 of 1: Adenine phosphoribosyltransferase, gene apt (P9515_12151), UniProt A2BXB1, EC 2.4.2.7
  AMP + diphosphate = 5-phospho-alpha-D-ribose 1-diphosphate + adenine [RHEA:16609]
  Location: Cytoplasm
  Evidence for the pathway: by sequence model

Pathway: AMP biosynthesis via salvage pathway (purine metabolism) in Prochlorococcus marinus (strain MIT 9515).
